Reaction: tRNA(Glx) (MNXM1091298) + ATP (MNXM3) + L-glutamate (MNXM741173) = L-glutamyl-tRNA(Glx) (MNXM1091301) + diphosphate (MNXM11) + AMP (MNXM728294)
Not balanced or not checked.
Compounds:
- tRNA(Glx) (MNXM1091298; rheaG:9713)
- ATP (MNXM3; chebi:30616), C10H12N5O13P3, charge -4, SMILES NC1=NC=NC2=C1N=CN2[C@@H]1O[C@H](COP(=O)([O-])OP(=O)([O-])OP(=O)([O-])[O-])[C@@H](O)[C@H]1O
- L-glutamate (MNXM741173; chebi:29985), C5H8NO4, charge -1, SMILES [NH3+][C@@H](CCC(=O)[O-])C(=O)[O-]
- L-glutamyl-tRNA(Glx) (MNXM1091301; rheaG:9716)
- diphosphate (MNXM11; chebi:33019), HO7P2, charge -3, SMILES [H]OP(=O)([O-])OP(=O)([O-])[O-]
- AMP (MNXM728294; chebi:456215), C10H12N5O7P, charge -2, SMILES NC1=NC=NC2=C1N=CN2[C@@H]1O[C@H](COP(=O)([O-])[O-])[C@@H](O)[C@H]1O

The same reaction in each source database:
- Rhea: tRNA(Glx) + L-glutamate + ATP = L-glutamyl-tRNA(Glx) + AMP + diphosphate

Names: glutamate--tRNA(Gln) ligase
EC numbers: 6.1.1.24 (glutamate--tRNA(Gln) ligase)
Source identifiers: Rhea 18397
MetaNetX MNXR165945
